One subsystem of iRhto1108C (BioModels MODEL2408140001), a genome-scale metabolic model of an unnamed organism: 2 reactions and 3 genes.
The model assigns no subsystems; reactions are grouped by the KEGG pathway of their KEGG reaction, so a group may be only a fragment of its pathway.

reaction | equation | compartment | EC | gene rule | PMID
D-amino acid oxidase (D-ornithine) | H2O + oxygen + D-ornithine -> 5-amino-2-oxopentanoate + hydrogen peroxide + ammonium | peroxisome | 1.4.3.3 | rt3508 or rt7081 or rt7626 | -
D-amino acid oxidase (D-arginine) | D-arginine + H2O + oxygen -> 2-oxoarginine + hydrogen peroxide + ammonium | peroxisome | 1.4.3.3 | rt3508 or rt7081 or rt7626 | -

Subsystem: D-Arginine and D-ornithine metabolism